Type: protein
Organism: Homo sapiens

Curated causal relations that act on it:
creatine (small molecule) up-regulates the activity of [this protein] by chemical activation.
  Evidence (PMID 18502307; Homo sapiens): Creatine kinase catalyses the reversible transphosphorylation of creatine by ATP. In the cell, creatine kinase isoenzymes are specifically localized at strategic sites of ATP consumption to efficiently regenerate ATP in situ via phosphocreatine or at sites of ATP generation to build-up a phosphocreatine pool.

Regulated entity: CKM
Identifier: P06732
Protein name: Creatine kinase M-type